Automatic matches of the figure's words to Homo sapiens gene names (unchecked): FAS, PC, MAG

Caption: Overview of the triacylglycerides metabolic pathway showing the differentially accumulated metabolites in low (ICMB89111, ICMB94111, ICMB95111, and ICMB95222), medium (81 B and ICMB96222), and high rancid (842 B, ICMB98222, ICMB95444, and ICMB91222) pearl millet genotypes. The enzymes are FAS, fatty acid synthase; FAT, fatty acid thioesterase; FAD, fatty acid desaturase; ACS, acyl-CoA synthetase; GPAT, glycerol 3-phosphate acyltransferase; LPAT, lysophosphatidic acid acyltransferase; PAP, phosphatidic acid phosphatase; DGAT, diacylglycerol acyltransferase; TA, reversible transacylase and PDAT, phosphatidylcholine: diacylglycerol acyltransferase and two organelles are mentioned in red color fonts. The log2 fold change abundance values of the intermediate metabolites involved in various steps of the pathway obtained across the 10 pearl millet lines (mid-right) are represented as heatmaps (red and green indicating high and low abundance values, respectively)
Paper: Comparative Metabolomics to Unravel the Biochemical Mechanism Associated with Rancidity in Pearl Millet (Pennisetum glaucum L.). Kalenahalli Yogendra, et al. Int J Mol Sci. 2024 Nov;25(21). PMC11547105, F5
Pathway figure: Comparative Metabolomics to Unravel the Biochemical Mechanism Associated with Rancidity in Pearl Millet (Pennisetum glaucum L.)
